# C1z-C8y:O2x-*:C2x+C6a+O1a-C8x+C8y+O1a; C6a-C8y:O6a+*-*+C8y:C1z+O6a-C8y+O1a; C8y-C8y:O2x+*-*+C8y:C8y+C8y-C8y+C8y
KEGG reaction class RC01443 (atom-type changes at the reaction centre, the different atoms and the matched atoms)

## Substrate-product pairs
* Phenanthrene-3,4-diol / 2-Hydroxy-2H-benzo[h]chromene-2-carboxylate
* 1,2-Dihydroxy-8-methylnaphthalene / 2-Hydroxy-8-methylchromene-2-carboxylate
* 1,2-Dihydroxy-8-carboxynaphthalene / 2-Carboxy-2-hydroxy-8-carboxychromene

## Reactions
* Phenanthrene-3,4-diol + Oxygen <=> 2-Hydroxy-2H-benzo[h]chromene-2-carboxylate (R05650)
* 1,2-Dihydroxy-8-methylnaphthalene + Oxygen <=> 2-Hydroxy-8-methylchromene-2-carboxylate (R06911)
* 1,2-Dihydroxy-8-carboxynaphthalene + Oxygen <=> 2-Carboxy-2-hydroxy-8-carboxychromene (R06921)

## Pathways
* Polycyclic aromatic hydrocarbon degradation (rn00624)
* Naphthalene degradation (rn00626)
* Metabolic pathways (rn01100)
* Microbial metabolism in diverse environments (rn01120)
* Degradation of aromatic compounds (rn01220)

## Orthologs
* extradiol dioxygenase [EC:1.13.11.-] (K11945)
